Urate degradation in Drosophila virilis (Fruit fly)

Class: Purine metabolism

Sub-pathway: (S)-allantoin from urate
Step 1 of 3: Uricase, gene Uro, UniProt P23194, EC 1.7.3.3
  urate + O2 + H2O = 5-hydroxyisourate + H2O2 [RHEA:21368]
  Location: Peroxisome
  Evidence for the pathway: by similarity
